Terpenoid biosynthesis in Stereocaulon alpinum (Alpine snow lichen) (Stereocaulon paschale var. alpinum)

Class: Secondary metabolite biosynthesis

Member: Non-reducing polyketide synthase atr1, gene atr1, UniProt A0A8F4SKJ7, EC 2.3.1.-
  6 malonyl-CoA + 2 acetyl-CoA + 2 S-adenosyl-L-methionine + 3 H(+) => 4-O-demethylbarbatate + 2 S-adenosyl-L-homocysteine + 6 CO2 + 8 CoA + H2O [RHEA:72895] PMID:34154413
  Function: Non-reducing polyketide synthase; part of the gene cluster that mediates the biosynthesis of atranorin, a depside of polyketide origin that accumulates in the cortical or medullary layers of lichen thalli (PubMed:34154413). The first step in the pathway is performed by the non-reducing polyketide synthase atr1 that produces 4-O-demethylbarbatic acid composed of two 3-methylorsellinic acid (3MOA) moieties from S-adenosyl-L-methionine (SAM), acetyl-CoA and malonyl-CoA units (PubMed:34154413). The pathway continues with the actions of the cytochrome P450 monooygenase atr2 that catalizes the oxidation of c-9 and the O-methyltransferase atr3 that performs the methylation of the carboxyl group to yield atranorin, via the proatranorin II and III intermediates if atr2 acts first, or the proatranorin I intermediate if atr3 acts first (PubMed:34154413).
  Evidence for the pathway: experimental (PMID:34154413)
Member: Cytochrome P450 monooxygenase atr2, gene atr2, UniProt A0A8F4SN83, EC 1.-.-.-
  4-O-demethylbarbatate + reduced [NADPH--hemoprotein reductase] + O2 => proatranorin II + oxidized [NADPH--hemoprotein reductase] + H2O + H(+) [RHEA:72919] PMID:34154413
  proatranorin II + reduced [NADPH--hemoprotein reductase] + O2 => proatranorin III + oxidized [NADPH--hemoprotein reductase] + 2 H2O + H(+) [RHEA:72923] PMID:34154413
  proatranorin I + reduced [NADPH--hemoprotein reductase] + O2 => proatranorin IV + oxidized [NADPH--hemoprotein reductase] + H2O + H(+) [RHEA:72927] PMID:34154413
  proatranorin IV + reduced [NADPH--hemoprotein reductase] + O2 => atranorin + oxidized [NADPH--hemoprotein reductase] + 2 H2O + H(+) [RHEA:72931] PMID:34154413
  Cofactors: heme
  Location: Membrane; Single-pass membrane protein
  Function: Cytochrome P450 monooxygenase; part of the gene cluster that mediates the biosynthesis of atranorin, a depside of polyketide origin that accumulates in the cortical or medullary layers of lichen thalli (PubMed:34154413). Atr2 performs the oxidation at the C-9 position of 4-O-demethylbarbatic acid to yield proatranorin III via proatranorin II (PubMed:34154413). Atr2 is also able to oxidize the atr3 product proatranorin I to produce the final compound atranorin (PubMed:34154413). The first step in the pathway is performed by the non-reducing polyketide synthase atr1 that produces 4-O-demethylbarbatic acid composed of two 3-methylorsellinic acid (3MOA) moieties. The pathway continues with the actions of the cytochrome P450 monooygenase atr2 that catalizes the oxidation of c-9 and the O-methyltransferase atr3 that performs the methylation of the carboxyl group to yield atranorin, via the proatranorin II and III intermediates if atr2 acts first, or the proatranorin I intermediate if atr3 acts first (PubMed:34154413).
  Evidence for the pathway: experimental (PMID:34154413)
Member: O-methyltransferase atr3, gene atr3, UniProt A0A8F4PN06, EC 2.1.3.-
  4-O-demethylbarbatate + S-adenosyl-L-methionine => proatranorin I + S-adenosyl-L-homocysteine [RHEA:72899] PMID:34154413
  Evidence for the pathway: experimental (PMID:34154413)
